Cadherin-like protein 26 (gene CDH26, UniProt Q8IXH8, HMDBP07516, locus 20q13.33); also called Cadherin-like protein VR20

Organism: Homo sapiens
Location: Cell membrane; Single-pass type I membrane protein
General function: Involved in calcium ion binding
Specific function: Cadherins are calcium dependent cell adhesion proteins. They preferentially interact with themselves in a homophilic manner in connecting cells; cadherins may thus contribute to the sorting of heterogeneous cell types
Domains: Cadherin (PF00028)

Associated metabolites:
Calcium

Gene Ontology:
Component: cell part; membrane; plasma membrane
Function: ion binding; cation binding; metal ion binding; binding; calcium ion binding
Process: cellular process; cell adhesion; cell-cell adhesion; homophilic cell adhesion

References:
PMID 14702039, PMID 15489334, PMID 11780052